# Pregna-5,16,20-triene-3beta,20-diol diacetate
KEGG compound C15046

[Properties]
- Formula: C25H34O4
- Exact mass: 398.2457
- Mol weight: 398.5351

[Cross-references]
- PubChem: 17396043
- ChEBI: 79566
- NIKKAJI: J1.427.169D
